Identification and Functional Characterization of the Gene Cluster Responsible for Fusaproliferin Biosynthesis in Fusarium proliferatum
PMC8310001
